Reaction: UDP-N-acetyl-D-glucosamine + G00012 <=> UDP + G00013
KEGG reaction R05983

[Equation]
UDP-N-acetyl-D-glucosamine + G00012 <=> UDP + G00013

[Pathways]
  N-Glycan biosynthesis (map00510)
  Various types of N-glycan biosynthesis (map00513)
  Metabolic pathways (map01100)

[Enzymes]
  alpha-1,3-mannosyl-glycoprotein 2-beta-N-acetylglucosaminyltransferase (EC 2.4.1.101)

[Orthologs]
  alpha-1,3-mannosyl-glycoprotein beta-1,2-N-acetylglucosaminyltransferase (MGAT1, K00726): human MGAT1; Arabidopsis CGL1

[Cross-references]
  RHEA: 11459
